STXBP2 (Homo sapiens): relations recorded in PhosphoSitePlus

STXBP2 has its phosphorylation controlled by CDK5 [PMID 17716669].